Cd209d (MGI:MGI:2157947)
GO-CAM causal activity model. Organism: Mus musculus.

Annotated activities:
- Cd209d has D-mannose binding [PMID 16682406]
- Cd209d has carbohydrate binding [PMID 11581173]
- Cd209d has identical protein binding; input Cd209d [PMID 16682406]
- Cd209d acts causally upstream of or within defense response to bacterium [PMID 19770268]
- Cd209d acts causally upstream of or within positive regulation of cytokine production [PMID 19770268]
- Cd209d acts causally upstream of or within endocytosis [PMID 19770268]
Other statements:
- Cd209d (located in membrane) [PMID 11581173]